A microbial biotransformation rule
Aerobic Likelihood: Likely
EAWAG-BBD Reaction(s):
- Benzo(a)pyrene-cis-11,12-dihydrodiol (O[C@H]1[C@@H](O)c2c3ccccc3cc3ccc4cccc1c4c23) => 11,12-Dihydroxybenzo(a)pyrene (Oc1c(O)c2c3ccccc3cc3ccc4cccc1c4c23) + 2e- + 2H+; catalysed by benzo(a)pyrene-cis-9,10-dihydrodiol dehydrogenase (EC 1.3.-.-); reference: Moody JD, Freeman JP, Fu PP, Cerniglia CE. Appl Environ Microbiol (2004) 70(1): 340-5.
- Benzo(a)pyrene-cis-4,5-dihydrodiol (O[C@H]1[C@@H](O)c2cc3ccccc3c3ccc4cccc1c4c23) => 4,5-Dihydroxybenzo(a)pyrene (Oc1c(O)c2cc3ccccc3c3ccc4cccc1c4c23) + 2H+ + 2e-; catalysed by benzo(a)pyrene-cis-4,5-dihydrodiol dehydrogenase (EC 1.3.-.-); reference: Moody JD, Freeman JP, Fu PP, Cerniglia CE. Appl Environ Microbiol (2004) 70(1): 340-5.
- Benzo(a)pyrene-cis-7,8-dihydrodiol (O[C@H]1C=Cc2c(cc3ccc4cccc5ccc2c3c45)[C@H]1O) + O2 => cis-4-(7-Hydroxypyren-8-yl)-2-oxobut-3-enoate (Oc1cc2ccc3cccc4ccc(c1\C=C/C(=O)C([O-])=O)c2c34) + 2H+ + 2e- + H+; catalysed by 7,8-dihydroxy benzo(a)pyrene dioxygenase (EC 1.3.-.-); via [7,8-Dihydroxybenzo(a)pyrene]; reference: Schneider J, Grosser R, Jayasimhulu K, Xue W, Warshawsky D. Appl Environ Microbiol (1996) 62(1): 13-9.
- Benzo(a)pyrene-cis-9,10-dihydrodiol (O[C@H]1C=Cc2cc3ccc4cccc5ccc(c2[C@H]1O)c3c45) + NAD+ => 9,10-Dihydroxybenzo(a)pyrene (Oc1ccc2cc3ccc4cccc5ccc(c2c1O)c3c45) + NADH + H+; catalysed by 1,2-dihydroxy-1,2-dihydronaphthalene dehydrogenase (EC 1.3.1.29); reference: Jouanneau Y, Meyer C. Appl Environ Microbiol (2006) 72(7): 4726-34.
- Benzo(a)pyrene-trans-11,12-dihydrodiol (O[C@@H]1[C@@H](O)c2c3ccccc3cc3ccc4cccc1c4c23) => 11,12-Dihydroxybenzo(a)pyrene (Oc1c(O)c2c3ccccc3cc3ccc4cccc1c4c23) + 2e- + 2H+; catalysed by benzo(a)pyrene-trans-11,12-dihydrodiol dehydrogenase (EC 1.3.-.-); reference: Moody JD, Freeman JP, Fu PP, Cerniglia CE. Appl Environ Microbiol (2004) 70(1): 340-5.
- cis-3-(3-Carboxyethenyl)-3,5-cyclohexadiene-1,2-diol (OC1C=CC=C(C=CC([O-])=O)C1O) + NAD+ => 2,3-Dihydroxycinnamate (Oc1cccc(\C=C\C([O-])=O)c1O) + NADH + H+; catalysed by 2,3-dihydroxy-2,3-dihydrophenylpropionate dehydrogenase (EC 1.3.1.87); reference: Chalabaev S, Turlin E, Bay S, Ganneau C, Brito-Fravallo E, Charles JF, Danchin A, Biville F. Appl Environ Microbiol (2008) 74(6): 1717-25.
- cis-3-(3-Carboxyethyl)-3,5-cyclohexadiene-1,2-diol (O[C@@H]1C=CC=C(CCC([O-])=O)[C@@H]1O) + NAD+ => 3-(2,3-Dihydroxyphenyl)propionate (Oc1cccc(CCC([O-])=O)c1O) + NADH + H+; catalysed by 2,3-dihydroxy-2,3-dihydrophenylpropionate dehydrogenase (EC 1.3.1.87); reference: Diaz E, Ferrandez A, Garcia JL. J Bacteriol (1998) 180(11): 2915-23.
- 3-Chloro-cis-1,2-dihydroxycyclohexa-3,5-diene (O[C@@H]1C=CC=C(Cl)[C@@H]1O) + NAD+ => 3-Chlorocatechol (Oc1cccc(Cl)c1O) + NADH + H+; catalysed by cis-1,2-dihydrobenzene-1,2-diol dehydrogenase (EC 1.3.1.19); reference: Mason JR, Geary PJ. Methods Enzymol (1990) 188: 134-7.
- cis-Chlorobenzene dihydrodiol (O[C@H]1[C@@H](O)C(Cl)=C(Cl)C(Cl)=C1Cl) + NAD(P)+ => Tetrachlorocatechol (Oc1c(O)c(Cl)c(Cl)c(Cl)c1Cl) + NAD(P)H + H+; catalysed by cis-chlorobenzene dihydrodiol dehydrogenase (EC 1.3.1.-); reference: Raschke H, Fleischmann T, Van Der Meer JR, Kohler HP. Appl Environ Microbiol (1999) 65(12): 5242-6.
- 4,6-Dichloro-3-methyl-cis-1,2-dihydroxycyclohexa-3,5-diene (CC1=C(Cl)C=C(Cl)[C@H](O)[C@@H]1O) + NAD+ => 4,6-Dichloro-3-methylcatechol (Cc1c(Cl)cc(Cl)c(O)c1O) + NADH + H+; catalysed by cis-chlorobenzene dihydrodiol dehydrogenase (EC 1.3.1.-); reference: Pollmann K, Kaschabek S, Wray V, Reineke W, Pieper DH. J Bacteriol (2002) 184(19): 5261-74.
- 3,6-Dichloro-cis-1,2-dihydroxycyclohexa-3,5-diene (O[C@H]1[C@@H](O)C(Cl)=CC=C1Cl) + NAD+ => 3,6-Dichlorocatechol (Oc1c(O)c(Cl)ccc1Cl) + NADH + H+; catalysed by cis-chlorobenzene dihydrodiol dehydrogenase (EC 1.3.1.-); reference: Spiess E, Sommer C, Gorisch H. Appl Environ Microbiol (1995) 61(11): 3884-8.
- 1,2-Dihydro-1,2-acenaphthylenediol (OC1C(O)c2cccc3cccc1c23) => 1-Hydroxy-2-ketoacenaphthene (OC1C(=O)c2cccc3cccc1c23) + 2H+ + 2e-; catalysed by 1,2-dihydro-1,2-acenaphthylenediol dehydrogenase (EC 1.3.-.-); rule bt0044: Enol to Keto; reference: Poonthrigpun S, Pattaragulwanit K, Paengthai S, Kriangkripipat T, Juntongjin K, Thaniyavarn S, Petsom A, Pinphanichakarn P. Appl Environ Microbiol (2006) 72(9): 6034-9.
- cis-2,3-Dihydro-2,3-dihydroxy-4'-chlorobiphenyl (O[C@H]1C=CC=C([C@H]1O)c1ccc(Cl)cc1) + NAD+ => 2,3-Dihydroxy-4'-chlorobiphenyl (Oc1cccc(c1O)-c1ccc(Cl)cc1) + NADH + H+; catalysed by 2,3-dihydro-2,3-dihydroxybiphenyl dehydrogenase (EC 1.3.1.56); reference: Fukuda M, Yasukochi Y, Kikuchi Y, Nagata Y, Kimbara K, Horiuchi H, Takagi M, Yano K. Biochem Biophys Res Commun (1994) 202(2): 850-6.
- cis-2,3-Dihydro-2,3-dihydroxybiphenyl (O[C@H]1cccc([C@H]1O)-c1ccccc1) + NAD+ => 2,3-Dihydroxybiphenyl (Oc1cccc(c1O)-c1ccccc1) + NADH + H+; catalysed by 2,3-dihydro-2,3-dihydroxybiphenyl dehydrogenase (EC 1.3.1.56); reference: Hofer B, Eltis LD, Dowling DN, Timmis KN. Gene (1993) 130(1): 47-55.
- cis-1,2-Dihydroanthracene-1,2-diol (O[C@H]1C=Cc2cc3ccccc3cc2[C@H]1O) + NAD+ => Anthracene-1,2-diol (Oc1ccc2cc3ccccc3cc2c1O) + NADH + H+; catalysed by 1,2-dihydroxy-1,2-dihydronaphthalene dehydrogenase (EC 1.3.1.29); reference: Dean-Ross D, Moody JD, Freeman JP, Doerge DR, Cerniglia CE. FEMS Microbiol Lett (2001) 204(1): 205-11.
- cis-Dihydrobenzenediol (O[C@H]1C=CC=C[C@H]1O) + NAD+ => Catechol (Oc1ccccc1O) + NADH + H+; catalysed by cis-1,2-dihydrobenzene-1,2-diol dehydrogenase (EC 1.3.1.19); reference: Mason JR, Geary PJ. Methods Enzymol (1990) 188: 134-7.
- 1,2-Dihydrodihydroxymetamitron ([H]C1(O)C=CC=C(c2nnc(C)n(N)c2=O)C1([H])O) => 1,2-Dihydroxymetamitron (Cc1nnc(-c2cccc(O)c2O)c(=O)n1N) + 2H+ + 2e-; catalysed by 2,3-dihydro-2,3-dihydroxymetamitron dehydrogenase (EC 1.3.-.-); reference: Blecher,R.; Koch,U.; Lingens, F. Microbial and Abiotic Degradation of Triazinone Herbicide Metamitron. Zeitschrift fur Pflanzenkrankheiten und Pflanzenschutz, 86: 93-102 (1979).
- cis-2,3-Dihydrodiol DDT (O[C@H]1[C@@H](O)C(=CC=C1Cl)C(c1ccc(Cl)cc1)C(Cl)(Cl)Cl) + NAD(P)+ => 2,3-Dihydroxy DDT (Oc1c(Cl)ccc(C(c2ccc(Cl)cc2)C(Cl)(Cl)Cl)c1O) + NAD(P)H; catalysed by cis-2,3-dihydrodiol DDT dehydrogenase (EC 1.3.1.-); reference: Nadeau LJ, Menn FM, Breen A, Sayler GS. Appl Environ Microbiol (1994) 60(1): 51-5.
- cis-5,6-Dihydrodiol-3-methyl-2-oxo-1,2-dihydroquinoline (CC1=CC2=C(NC1=O)C=C[C@H](O)[C@@H]2O) + NAD+ => 5,6-Dihydroxy-3-methyl-2-oxo-1,2-dihydroquinoline (CC1=Cc2c(O)c(O)ccc2NC1=O) + NADH + H+; catalysed by 5,6-dihydrodiol-3-methyl-2-oxo-1,2-dihydroquinoline dehydrogenase (EC 1.3.1.65); reference: Schach S, Schwarz G, Fetzner S, Lingens F. Biol Chem Hoppe Seyler (1993) 374(3): 175-81.
- trans-1,2-Dihydrodiolphenanthrene (O[C@H]1C=Cc2c(ccc3ccccc23)[C@@H]1O) + NAD+ => 1,2-Dihydroxyphenanthrene (Oc1ccc2c(ccc3ccccc23)c1O) + H+ + NADH; catalysed by trans-1,2-dihydrodiolphenanthrene dehydrogenase (EC 1.3.1.-); reference: Casillas RP, Crow SA Jr, Heinze TM, Deck J, Cerniglia CE. J Ind Microbiol (1996) 16(4): 205-15.
- trans-9R,10R-Dihydrodiolphenanthrene (O[C@H]1[C@H](O)c2ccccc2-c2ccccc12) + NAD+ => 9,10-Dihydroxyphenanthrene (Oc1c(O)c2ccccc2c2ccccc12) + NADH + H+; catalysed by trans-9R,10R-dihydrodiolphenanthrene dehydrogenase (EC 1.3.1.-); reference: Casillas RP, Crow SA Jr, Heinze TM, Deck J, Cerniglia CE. J Ind Microbiol (1996) 16(4): 205-15.
- cis-1,2-Dihydroxy-1,2,5,6,7,8-hexahydronaphthalene (O[C@H]1C=CC2=C(CCCC2)[C@H]1O) + NAD+ => 1,2-Dihydroxy-5,6,7,8-tetrahydronaphthalene (Oc1ccc2CCCCc2c1O) + NADH + H+; catalysed by 1,2-dihydroxy-1,2,5,6,7,8-hexyhadronaphthalene dehydrogenase (EC 1.3.1.-); reference: Moreno-Ruiz E, Hernaez MJ, Martinez-Perez O, Santero E. J Bacteriol (2003) 185(6): 2026-30.
- cis-1,2-Dihydroxy-1,2-dihydro-7-hydroxymethylnaphthalene (OCc1ccc2C=C[C@H](O)[C@H](O)c2c1) + NAD+ => 1,2-Dihydroxy-7-hydroxymethylnaphthalene (OCc1ccc2ccc(O)c(O)c2c1) + NADH + H+; catalysed by 1,2-dihydroxy-1,2-dihydronaphthalene dehydrogenase (EC 1.3.1.29); reference: Mahajan MC, Phale PS, Vaidyanathan CS. Arch Microbiol (1994) 161(5): 425-33.
- cis-1,2-Dihydroxy-1,2-dihydro-7-methylnaphthalene (Cc1ccc2C=C[C@H](O)[C@H](O)c2c1) => 4-Methylsalicylate (Cc1ccc(C([O-])=O)c(O)c1); catalysed by no enzyme named; rule bt0340: 1,2-Dihydroxypolyaromatic to 1-Hydroxy-2-carboxyaromatic; reference: Mahajan MC, Phale PS, Vaidyanathan CS. Arch Microbiol (1994) 161(5): 425-33.
- cis-1,2-Dihydroxy-1,2-dihydro-8-carboxynaphthalene (O[C@H]1C=Cc2cccc(C([O-])=O)c2[C@H]1O) => 1,2-Dihydroxy-8-carboxynaphthalene (Oc1ccc2cccc(C([O-])=O)c2c1O) + 2H+ + 2e-; catalysed by cis-1,2-dihydroxy-1,2-dihydro-8-carboxynaphthalene dehydrogenase (EC 1.3.-.-); reference: Phale PS, Mahajan MC, Vaidyanathan CS. Arch Microbiol (1995) 163(1): 42-7.
- cis-1,2-Dihydroxy-1,2-dihydro-8-methylnaphthalene (Cc1cccc2C=C[C@H](O)[C@H](O)c12) + NAD+ => 1,2-Dihydroxy-8-methylnaphthalene (Cc1cccc2ccc(O)c(O)c12) + NADH + H+; catalysed by 1,2-dihydroxy-1,2-dihydronaphthalene dehydrogenase (EC 1.3.1.29); reference: Mahajan MC, Phale PS, Vaidyanathan CS. Arch Microbiol (1994) 161(5): 425-33.
- cis-1,2-Dihydroxy-1,2-dihydrodibenzothiophene (O[C@H]1C=Cc2sc3ccccc3c2[C@H]1O) + NAD+ => 1,2-Dihydroxydibenzothiophene (Oc1ccc2sc3ccccc3c2c1O) + NADH + H+; catalysed by 1,2-dihydroxy-1,2-dihydronaphthalene dehydrogenase (EC 1.3.1.29); reference: Denome SA, Stanley DC, Olson ES, Young KD. J Bacteriol (1993) 175(21): 6890-901.
- cis-1,2-Dihydroxy-1,2-dihydronaphthalene + NAD+ => 1,2-Dihydroxynaphthalene (Oc1ccc2ccccc2c1O) + NADH + H+; catalysed by 1,2-dihydroxy-1,2-dihydronaphthalene dehydrogenase (EC 1.3.1.29); reference: Eaton RW, Chapman PJ. J Bacteriol (1992) 174(23): 7542-54.
- cis-2,3-Dihydroxy-2,3-dihydro-p-cumate (CC(C)C1=CC=C([C@@H](O)[C@H]1O)C([O-])=O) + NAD+ => 2,3-Dihydroxy-p-cumate (CC(C)c1ccc(C([O-])=O)c(O)c1O) + NADH + H+; catalysed by 2,3-dihydroxy-2,3-dihydro-p-cumate dehydrogenase (EC 1.3.1.58); reference: Eaton RW. J Bacteriol (1996) 178(5): 1351-62.
- cis-2,3-Dihydroxy-2,3-dihydroethylbenzene (CCC1=CC=C[C@@H](O)[C@H]1O) + NAD+ => 2,3-Dihydroxyethylbenzene (CCc1cccc(O)c1O) + NADH + H+; catalysed by cis-ethylbenzene glycol dehydrogenase (EC 1.3.1.66); reference: Gibson DT, Gschwendt B, Yeh WK, Kobal VM. Biochemistry (1973) 12(8): 1520-8.
- (+)-(3S,4R)-cis-3,4-Dihydroxy-3,4-dihydrofluorene (O[C@H]1C=CC2=C([C@H]1O)c1ccccc1C2) => 3,4-Dihydroxyfluorene (Oc1ccc2Cc3ccccc3-c2c1O) + 2H+ + 2e-; catalysed by 3,4-dihydroxy-3,4-dihydrofluorene dehydrogenase (EC 1.3.-.-); reference: Grifoll M, Selifonov SA, Gatlin CV, Chapman PJ. Appl Environ Microbiol (1995) 61(10): 3711-23.
- cis-3,4-Dihydroxy-3,4-dihydrophenanthrene (O[C@H]1C=Cc2ccc3ccccc3c2[C@H]1O) + NAD+ => 3,4-Dihydroxyphenanthrene (Oc1ccc2ccc3ccccc3c2c1O) + NADH + H+; catalysed by cis-3,4-dihydroxy-3,4-dihydrophenanthrene dehydrogenase (EC 1.3.1.49); reference: Kiyohara H, Torigoe S, Kaida N, Asaki T, Iida T, Hayashi H, Takizawa N. J Bacteriol (1994) 176(8): 2439-43.
- cis-4,5-Dihydroxy-4,5-dihydropyrene (O[C@H]1[C@@H](O)c2cccc3ccc4cccc1c4c23) + NAD+ => 4,5-Dihydroxypyrene (Oc1c(O)c2cccc3ccc4cccc1c4c23) + NADH + H+; catalysed by 1,2-dihydroxy-1,2-dihydronaphthalene dehydrogenase (EC 1.3.1.29); reference: Jouanneau Y, Meyer C. Appl Environ Microbiol (2006) 72(7): 4726-34.
- 2,3-Dihydroxycinnamate (Oc1cccc(\C=C\C([O-])=O)c1O) + O2 => 2-Hydroxy-6-ketononatrienedioate (O\C(=C\C=C/C(=O)/C=C/C([O-])=O)C([O-])=O) + H+; catalysed by 3-(2,3-dihydroxyphenyl)propionate 1,2-dioxygenase (EC 1.13.11.16); reference: Chalabaev S, Turlin E, Bay S, Ganneau C, Brito-Fravallo E, Charles JF, Danchin A, Biville F. Appl Environ Microbiol (2008) 74(6): 1717-25.
- Fluorene (C1c2ccccc2-c2ccccc12) + O2 => 1,2-Dihydroxyfluorene (Oc1ccc2-c3ccccc3Cc2c1O); catalysed by no enzyme named; rule bt0367: vic-unsubstituted Aromatic to vic-Dihydrodihydroxyaromatic; reference: Casellas M, Grifoll M, Bayona JM, Solanas AM. Appl Environ Microbiol (1997) 63(3): 819-26.
- Fluorene (C1c2ccccc2-c2ccccc12) + O2 => 3,4-Dihydroxyfluorene (Oc1ccc2Cc3ccccc3-c2c1O); catalysed by no enzyme named; rule bt0367: vic-unsubstituted Aromatic to vic-Dihydrodihydroxyaromatic; reference: Casellas M, Grifoll M, Bayona JM, Solanas AM. Appl Environ Microbiol (1997) 63(3): 819-26.
- 2-Mercaptobenzothiazole-cis-6,7-dihydrodiol (O[C@H]1C=Cc2nc(S)sc2[C@H]1O) => 6,7-Dihydroxy-2-mercaptobenzothiazole (Oc1ccc2nc(S)sc2c1O) + 2H+ + 2e-; catalysed by 2-mercaptobenzothiazole-cis-6,7-dihydrodiol dehydrogenase (EC 1.3.-.-); reference: Haroune N, Combourieu B, Besse P, Sancelme M, Kloepfer A, Reemtsma T, De Wever H, Delort AM. Appl Environ Microbiol (2004) 70(10): 6315-9.
- Phthalate 3,4-cis-dihydrodiol (OC1C=CC(C([O-])=O)=C(C1O)C([O-])=O) + NAD+ => 3,4-Dihydroxyphthalate (Oc1ccc(C([O-])=O)c(C([O-])=O)c1O) + NADH + H+; catalysed by phthalate 3,4-cis-dihydrodiol dehydrogenase (EC 1.3.1.-); reference: Eaton RW. J Bacteriol (2001) 183(12): 3689-703.
- Phthalate-4,5-cis-dihydrodiol (O[C@H]1C=C(C([O-])=O)C(=C[C@H]1O)C([O-])=O) + NAD+ => 4,5-Dihydroxyphthalate (Oc1cc(C([O-])=O)c(cc1O)C([O-])=O) + NADH + H+; catalysed by phthalate 4,5-cis-dihydrodiol dehydrogenase (EC 1.3.1.64); reference: Batie CJ, LaHaie E, Ballou DP. J Biol Chem (1987) 262(4): 1510-8.
- Styrene cis-glycol (O[C@@H]1C=CC=C(C=C)[C@@H]1O) + NAD+ => 3-Vinylcatechol (Oc1cccc(C=C)c1O) + NADH + H+; catalysed by cis-1,2-dihydrobenzene-1,2-diol dehydrogenase (EC 1.3.1.19); reference: Warhurst AM, Clarke KF, Hill RA, Holt RA, Fewson CA. Appl Environ Microbiol (1994) 60(4): 1137-45.
- Toluene-cis-1,2-dihydrodiol (CC1=CC=C[C@@H](O)[C@H]1O) + NAD+ => 3-Methylcatechol (Cc1cccc(O)c1O) + NADH + H+; catalysed by cis-1,2-dihydrobenzene-1,2-diol dehydrogenase (EC 1.3.1.19); reference: Simpson HD, Green J, Dalton H. Biochem J (1987) 244(3): 585-90.
- 3,4,6-Trichloro-cis-1,2-dihydroxycyclohexa-3,5-diene (O[C@H]1[C@@H](O)C(Cl)=C(Cl)C=C1Cl) + NAD+ => 3,4,6-Trichlorocatechol (Oc1c(O)c(Cl)c(Cl)cc1Cl) + NADH + H+; catalysed by cis-1,2-dihydrobenzene-1,2-diol dehydrogenase (EC 1.3.1.19); reference: van der Meer JR, van Neerven AR, de Vries EJ, de Vos WM, Zehnder AJ. J Bacteriol (1991) 173(1): 6-15.
Comments:
This rule acts on both cis and trans dihydrodiols.
Similarities:
bt0042: 1-Nitro-2-unsubstituted aromatic --> vic-Dihydroxyaromatic
bt0056: 1-Carboxy-1,2-dihydroxy-2-hydrobenzenoid --> Catechol derivative
bt0065: 1-Amino-2-unsubstituted aromatic --> vic-Dihydroxyaromatic + Amine
bt0072: 1-Carboxy-2-haloaromatic --> 1,2-Dihydroxyaromatic
bt0128: 1-Sulfo-2-unsubstituted aromatic --> vic-Dihydroxyaromatic + Sulfonite
Enzymes whose known reactions match this rule in silico (enviLink):  (EC 1.1.-.-);  (EC 1.3.-.-);  (EC 1.3.1.-); chlorobenzene dihydrodiol dehydrogenase (EC 1.3.1.119); kynurenate-7,8-dihydrodiol dehydrogenase (EC 1.3.1.18); cis-1,2-dihydrobenzene-1,2-diol dehydrogenase (EC 1.3.1.19); trans-1,2-dihydrobenzene-1,2-diol dehydrogenase (EC 1.3.1.20); 2,3-dihydro-2,3-dihydroxybenzoate dehydrogenase (EC 1.3.1.28); cis-1,2-dihydro-1,2-dihydroxynaphthalene dehydrogenase (EC 1.3.1.29); cis-3,4-dihydrophenanthrene-3,4-diol dehydrogenase (EC 1.3.1.49); cis-2,3-dihydrobiphenyl-2,3-diol dehydrogenase (EC 1.3.1.56); 2,3-dihydroxy-2,3-dihydro-p-cumate dehydrogenase (EC 1.3.1.58); dibenzothiophene dihydrodiol dehydrogenase (EC 1.3.1.60); phthalate 4,5-cis-dihydrodiol dehydrogenase (EC 1.3.1.64); 5,6-dihydroxy-3-methyl-2-oxo-1,2,5,6-tetrahydroquinoline dehydrogenase (EC 1.3.1.65); cis-dihydroethylcatechol dehydrogenase (EC 1.3.1.66); 3-(cis-5,6-dihydroxycyclohexa-1,3-dien-1-yl)propanoate dehydrogenase (EC 1.3.1.87).

Rule bt0255: vic-Dihydrodihydroxyaromatic -> vic-Dihydroxyaromatic.